iECNA114_1301: Translation
Organism: Escherichia coli NA114
1 reaction and 1 gene.
The model file names no subsystems; reactions are grouped by the subsystem or pathway that their identifiers have in BiGG, VMH, KEGG or MetaCyc, so a group may be only a fragment of its pathway.

1. Pseudouridylate synthase (PSUDS)
   2 H+ + Alpha-D-Ribose 5-phosphate + Uracil → H2O + Pseudouridine 5 phosphate C9H11N2O9P  (cytosol)
   Genes: sfhB [ECNA114_2664]